A KEGG ortholog group

Reactions catalysed
* dATP + Thioredoxin disulfide + H2O <=> ATP + Thioredoxin (R02014)
* dGTP + Thioredoxin disulfide + H2O <=> GTP + Thioredoxin (R02020)
* dCTP + Thioredoxin disulfide + H2O <=> CTP + Thioredoxin (R02022)
* dUTP + Thioredoxin disulfide + H2O <=> UTP + Thioredoxin (R02023)

Pathways
* Purine metabolism (map00230)
* Pyrimidine metabolism (map00240)
* Metabolic pathways (map01100)
* Nucleotide metabolism (map01232)

Functional classification
* Enzymes > 1. Oxidoreductases > 1.17  Acting on CH or CH2 groups > 1.17.4  With a disulfide as acceptor > 1.17.4.2  ribonucleoside-triphosphate reductase (thioredoxin)

Name of this ortholog: ribonucleotide reductase, class II
KEGG ortholog K00524
Symbol: nrdJ
EC: 1.17.4.2

Cross-references
* COG: COG1372
* GO: 0008998

References
* Gleason FK and Olszewski NE. Isolation of the gene for the B12-dependent ribonucleotide reductase from Anabaena sp. strain PCC 7120 and expression in Escherichia coli. J Bacteriol 184:6544-50 (2002) doi:10.1128/JB.184.23.6544-6550.2002
